Molecular pathways leading to cross-presentation in DCs
Understanding the Biology of Antigen Cross-Presentation for the Design of Vaccines Against Cancer. Cynthia M. Fehres, et al. Front Immunol. 2014;5:149. PMC3986565, F1

Molecular pathways leading to cross-presentation in DCs. DCs take up Ag by three general mechanisms, receptor-mediated endocytosis, phagocytosis, or macropinocytosis. Once the Ag reaches the endolysosomal pathway, depending of the specific routing, it may be degraded by the concourse of the mild pH and different types of cathepsins and other proteases. At this point, properly degraded Ag can be directly loaded into recycling MHC-I in the phagosome (Vacuolar pathway). Ag that still needs further processing must be transported to the cytosol (Cytosolic pathway) where it is degraded, together with endogenous proteins and DRiPs, by the proteasome. The peptides generated by the proteasome are transported by TAP or a yet uncharacterized transporter into the ER where they are loaded into MHC-I with the help of the peptide-loading complex. Further trimming in the ER prior to loading, it is possible by the presence of ER-localized endopeptidases (ERAP1 and 2). R, ribosome; CNX, calnexin; CRT, calreticulin; b2m, b2microglobulin; UGT1, UDP-glucose:glycoprotein glucosyltransferase 1; ERAP1/2, ER-aminopeptidases 1/2; PLC, peptide-loading complex; ERp57, protein disulfide isomerase 3; TAP1/2, transporter associated with antigen-presenting 1/2; DRiPs, defective ribosomal products; ROS, reactive oxygen species; NOX2, NADPH oxidase 2; CLR, C-type lectins; FcR, Fc receptors; SR, scavenger receptors.

Automatic matches of the figure's words to Homo sapiens gene names (unchecked): ERAP2, ERAP1, TAP2, TAP1
Automatic matches of the figure's words to Mus musculus gene names (unchecked): Fcr, Erap1, Tap2, Tap1
